Text mining of the figure suggests these Homo sapiens genes: MAPK13, MAPK1, MAPK3, MAPK10, MAPK12, MAPK9, MAPK8, MAPK14, DUSP1, MAPK11

Caption: Proposed signaling mechanisms regulating mean arterial pressure (MAP) and baroreflex function (BRS) within the brain dorsal medulla of transgenic rats with long-term alterations in brain renin-angiotensin system. A: oxidative stress but not MAPK signaling may be associated with hypertension and impaired autonomic function in transgenic (mRen2)27 rats with higher ANG II actions in the brain. ANG II produces reactive oxygen species (ROS) through NADPH oxidase and mitochondria. Both ANG II and ROS can activate MAPKs, which can further stimulate ROS production through activation of NADPH oxidase. Increased ROS or MAPK signaling can cause higher MAP and impaired BRS directly or through altered redox signaling and downstream gene expression changes leading to hypertension. ROS pathway is predominant in (mRen2)27 rats in the dorsal medullary region. B: reduced MAPK signaling may contribute to lower resting MAP and enhanced BRS in transgenic ASrAOGEN rats with higher ANG-(1–7) actions in the brain. ANG-(1–7) through upregulation of MAP kinase phosphatase (MKP-1) negatively regulates MAPK signaling. Whether unchanged levels of ROS in ASrAOGEN rats is through direct actions of ANG-(1–7) on NADPH oxidase or mitochondria, or through reduced MAPK signaling is not known (?). Reduced MAPK signaling within the brain dorsal medulla of ASrAOGEN rats may contribute to lower MAP and enhanced BRS through altered redox signaling and downstream gene expression changes.
Paper: Differences in oxidative stress status and expression of MKP-1 in dorsal medulla of transgenic rats with altered brain renin-angiotensin system. Manisha Nautiyal, et al. Am J Physiol Regul Integr Comp Physiol. 2012 Oct 15;303(8):R799-R806. PMC3469665, Fig. 5
Pathway figure: Proposed signaling mechanisms regulating mean arterial pressure (MAP) and baroreflex function (BRS) within the brain dorsal medulla of transgenic rats with long-term alterations in brain renin-angiotensin system
